A drug

## Properties
- Formula: C51H79NO13
- Exact mass: 913.5551
- Mol weight: 914.17
- Type: PK
- Source: Streptomyces hygroscopicus
- Sequence: 0 Ska  1 Mtk  2 Man  3 Mtd  4 Mtk  5 Man  6 Mte  7 Mtd  8 Mad 9 Mad  10 Mtk  11 Mak  12 Mae  13 Mtn  14 Man  15 Pip

## Efficacy
- Antineoplastic, Immunosuppressant, mTOR inhibitor

## Diseases
- Organ rejection in renal transplantation
- Lymphangioleiomyomatosis

## Targets
- MTOR

## Pathways of the targets
- mTOR signaling pathway (hsa04150)
- Pathways in cancer (hsa05200)

## Metabolism
- Enzyme: CYP3A4
- Transporter: ABCB1

## Interactions
- CYP inhibition: CYP3A4

## Class
- Antineoplastic
- DG01597  mTOR inhibitor
- Metabolizing enzyme substrate
- DG01633  CYP3A/CYP3A4 substrate
- DG02913  CYP3A4 substrate
- Metabolizing enzyme inhibitor
- DG02852  CYP3A/CYP3A4 inhibitor
- DG01522  CYP3A4 inhibitor
- Transporter substrate
- DG01665  ABCB1 substrate

This drug is Sirolimus (JAN/USAN/INN).
KEGG drug D00753
Also called: Rapamune (TN); Rapamycin (TN)

## Classification
- Anatomical Therapeutic Chemical (ATC) classification > L ANTINEOPLASTIC AND IMMUNOMODULATING AGENTS > L01 ANTINEOPLASTIC AGENTS > L01E PROTEIN KINASE INHIBITORS > L01EG Mammalian target of rapamycin (mTOR) kinase inhibitors > L01EG04 Sirolimus
- Anatomical Therapeutic Chemical (ATC) classification > L ANTINEOPLASTIC AND IMMUNOMODULATING AGENTS > L04 IMMUNOSUPPRESSANTS > L04A IMMUNOSUPPRESSANTS > L04AH Mammalian target of rapamycin (mTOR) kinase inhibitors > L04AH01 Sirolimus
- Anatomical Therapeutic Chemical (ATC) classification > S SENSORY ORGANS > S01 OPHTHALMOLOGICALS > S01X OTHER OPHTHALMOLOGICALS > S01XA Other ophthalmologicals > S01XA23 Sirolimus
- USP drug classification > Immunological Agents > Immunosuppressants > mTOR Inhibitors > Sirolimus
- Therapeutic category of drugs in Japan > 4  Agents affecting cellular function > 42  Antineoplastics > 429  Miscellaneous > 4291  Other Antitumors
- Drug groups > Antineoplastic > DG01597  mTOR inhibitor
- Drug groups > Metabolizing enzyme substrate > DG01633  CYP3A/CYP3A4 substrate > DG02913  CYP3A4 substrate
- Drug groups > Metabolizing enzyme inhibitor > DG02852  CYP3A/CYP3A4 inhibitor > DG01522  CYP3A4 inhibitor
- Drug groups > Transporter substrate > DG01665  ABCB1 substrate
- Drug classes > Antineoplastic > DG01597  mTOR inhibitor
- Target-based classification of drugs > Protein kinases > Serine/threonine kinases > Other > MTOR
- New drug approvals in the USA [br08319.html] > New molecular entities and new therapeutic biological products
- New drug approvals in Europe [br08329.html] > European public assessment reports (EPAR) authorised medicine
- New drug approvals in Japan [br08318.html] > Drugs with new active ingredients
- New drug approvals in the USA, Europe and Japan [br08328.html] > Approval dates by FDA, EMA and PMDA
- Drug metabolizing enzymes and transporters [br08309.html] > Drug metabolizing enzymes
- Drug metabolizing enzymes and transporters [br08309.html] > Drug transporters

## Comment
- Same as: C07909
- Therapeutic category: 4291
- ATC code: L01EG04 L04AH01 S01XA23
- Product: D00753<JP/US>

## Cross-references
- CAS: 53123-88-9
- PubChem: 7847818
- PDB-CCD: RAP[PDBj]
- LigandBox: D00753
- NIKKAJI: J137.896A
